DMRTB1: innate immunity interactions
Curated in InnateDB. Organism: Homo sapiens.

IL16 interacts with DMRTB1 (physical association). two hybrid, PMID 16189514